7 alpha-hydroxy-4-cholesten-3-one
Oryctolagus cuniculus, Comparative Toxicogenomics Database, MeSH C002656

Effects on cell and tissue processes:
- [Glycodeoxycholic Acid results in decreased positive regulation of bile acid biosynthetic process] which results in decreased abundance of 7 alpha-hydroxy-4-cholesten-3-one, in Plasma (PMID 24994853)
